# INSL3
Organism: Homo sapiens

Complexes listed under this subunit:
INSL3 x2 [PDB; PDB:2k6u, PDB:2h8b, PDB:2k6t]